Pathway figure: Development of Carbazole Derivatives Compounds against Candida albicans: Candidates to Prevent Hyphal Formation via the Ras1-MAPK Pathway
Paper: Development of Carbazole Derivatives Compounds against Candida albicans: Candidates to Prevent Hyphal Formation via the Ras1-MAPK Pathway. Young-Kwang Park, et al. J Fungi (Basel). 2021 Sep;7(9):688. PMC8466151, F6
Automatic matches of the figure's words to Homo sapiens gene names (unchecked): NRG1

Caption: Putative model of virulence inhibition in C. albicans by Molecule B and Molecule C. The inhibitory effects of Molecule B and Molecule C on upstream activator signaling proteins are shown. Molecule B and Molecule C inhibit Ras1 and affect the PAK kinase Cst20, thus affecting the Cek1 MAP kinase cascade, resulting in a decrease in the levels of the transcription factor Cph1. The level of Ume6, which is regulated by the signal of Cph1, also decreases as the amount of Nrg1 increases.
